Pathway figure: Updated CTA biosynthetic pathway
Paper: Reconstitution of polythioamide antibiotic backbone formation reveals unusual thiotemplated assembly strategy. Kyle L. Dunbar, et al. Proc Natl Acad Sci U S A. 2020 Apr 21;117(16):8850-8858. PMC7183216, S1

Caption: Updated CTA biosynthetic pathway. Two potential pathways (A and B) for DAP biosynthesis and incorporation are displayed.
